A KEGG ortholog group

## Reactions catalysed
- GTP + H2O <=> 7,8-Dihydroneopterin 3'-triphosphate + Formate (R00424)
- GTP + H2O <=> Formamidopyrimidine nucleoside triphosphate (R00428)
- 7,8-Dihydroneopterin 3'-triphosphate + H2O <=> 2,5-Diamino-6-(5'-triphosphoryl-3',4'-trihydroxy-2'-oxopentyl)-amino-4-oxopyrimidine (R04639)
- Formamidopyrimidine nucleoside triphosphate + H2O <=> 2,5-Diaminopyrimidine nucleoside triphosphate + Formate (R05046)
- 2,5-Diaminopyrimidine nucleoside triphosphate <=> 2,5-Diamino-6-(5'-triphosphoryl-3',4'-trihydroxy-2'-oxopentyl)-amino-4-oxopyrimidine (R05048)

## Pathways
- Folate biosynthesis (map00790)
- Metabolic pathways (map01100)
- Biosynthesis of cofactors (map01240)
- map04900 (map04900)

## Modules
- Tetrahydrofolate biosynthesis, GTP => THF (M00126)
- Tetrahydrofolate biosynthesis, mediated by PTPS, GTP => THF (M00841)
- Tetrahydrobiopterin biosynthesis, GTP => BH4 (M00842)
- L-threo-Tetrahydrobiopterin biosynthesis, GTP => L-threo-BH4 (M00843)
- PreQ1 biosynthesis, GTP => 7-Aminomethyl-7-deazaguanine (M00988)

## Diseases
- Phenylketonuria (H00167)
- Primary dystonia (H00831)
- Dopa-responsive dystonia (H02557)

## Functional classification
- Enzymes > 3. Hydrolases > 3.5  Acting on carbon-nitrogen bonds, other than peptide bonds > 3.5.4  In cyclic amidines > 3.5.4.16  GTP cyclohydrolase I

This ortholog is GTP cyclohydrolase IA.
KEGG ortholog K01495
Symbol: GCH1, folE
EC: 3.5.4.16

## Genes in model organisms
- Homo sapiens (human): GCH1
- Mus musculus (house mouse): Gch1
- Drosophila melanogaster (fruit fly): Pu
- Caenorhabditis elegans (nematode): cat-4
- Saccharomyces cerevisiae (budding yeast): FOL2
- Arabidopsis thaliana (thale cress): AT3G07270
- Escherichia coli K-12 MG1655: folE
- Bacillus subtilis subsp. subtilis 168: folE
- Rattus norvegicus (rat): Gch1
- Danio rerio (zebrafish): gch1, gch2
- Schizosaccharomyces pombe (fission yeast): fol2
- Oryza sativa japonica (Japanese rice): 4337297
- Mycobacterium tuberculosis H37Rv: folE
- Pseudomonas aeruginosa PAO1: folE2, folE1
- Synechocystis sp. PCC 6803: folE

## Cross-references
- COG: COG0302
- GO: 0003934

## References
- Lee SW et al. Identification of the genes encoding enzymes involved in the early biosynthetic pathway of pteridines in Synechocystis sp. PCC 6803. FEMS Microbiol Lett 176:169-76 (1999) doi:10.1111/j.1574-6968.1999.tb13658.x
